wax esters biosynthesis I

Organisms with evidence: Simmondsia chinensis
Source: PlantCyc 17.0

Identifier: PWY-5884
Pathway class: Fatty Acid and Lipid Biosynthesis
References: PMID 10712527, 8742713, 10712526, 15220349

Summary:
Seeds of jojoba, a desert shrub contain an unique lipid or esters of very long-chain fatty acids (18:1, 20:1, 22:1) and long-chain alcohols. It is unique among higher plants in that the seed that has storage lipids in the form of liquid wax [PMID 10712527]. The waxes are produced in developing embryos during seed formation. The commercial interest in cultivating this plant for industrial and pharmaceutical use of its wax has lead to the identification of the biosynthetic pathways and some genes have been cloned. Transgenic technology has enabled the engineering of these genes into other plants with promising results. Several U.S patents exists for the enzymes of this pathway given their potential use in industry [PMID 8742713]. This pathway is carried forward by a alcohol forming FAR (fatty acyl-CoA reductase) that is part of the integral membrane, they carry out the reduction of fatty acyl-CoA to a fatty alcohol by a four-electron transfer [PMID 10712526]. NADH or NADPH are used as cofactors, the reaction proceeds through an aldehyde that is not released. These enzymes are distinct from other soluble FAR's that carry out the reduction in a two step electron transfer yielding an aldehyde and a second step is involved in the formation of an alcohol. Jojoba wax synthase shares protein sequence identity with seven Arabidopsis genes, though none have been isolated yet. Co-expression of the enzyme complement of jojoba KCS, FAR and WS in transgenic Arabidopsis plants resulted in the production of large amounts of wax in the seeds. Wax monoester production in mammals seems to be carried out by enzymes that do not have similarities with the plant wax synthases described in this pathway based on the cloning and characterization of wax synthase from mouse preputial glands [PMID 15220349].

Steps:
1. a long-chain fatty acyl-CoA + 2 NADPH + 2 H+ => a long-chain fatty alcohol + coenzyme A + 2 NADP+ (EC 1.2.1.84; RXN-9344)
   enzyme: fatty acyl-CoA reductase [Simmondsia chinensis], encoded by FAR; evidence: PMID 10712526. Note: A cDNA was isolated from microsomal membrane preparation fractions of Jojoba embryo's. The cDNA E.coli as well as plants by introducing the FAR coding region in a vector transfered into Agrobacterium tumefaciens. The recombinantly expressed protein in E.coli was was shown to be functionally active. In trnasformed plants the recombinant protein produced fatty acid (C22:1), and it was shown to be a wax ester.
2. a long-chain fatty acyl-CoA + a long-chain fatty alcohol => coenzyme A + a long-chain alcohol--long-chain acyl wax ester (EC 2.3.1.75; 2.3.1.75-RXN)
   enzyme: wax synthase/diacylglycerol acyltransferase [Petunia x hybrida], encoded by WS1. Note: A cDNA clone was isolated from the stigma EST library of Petunia. The cDNA was recombinantly expressed in yeast and the protein was shown to be a bifunctional enzyme having both wax ester synthase as well as DGAT activity. It was also shown that this enzyme is membrane bound alcohol acyltransferase.
   enzyme: wax synthase [Simmondsia chinensis], encoded by WS; evidence: PMID 10712527. Note: A cDNA was clone isolated from microsomal membrane fractions of jojoba embryos. The cDNA was not expressed in E.coli or yeast and the functional protein was characterized in transgenic arabidopsis. The recombinant protein was shown to be a fatty acyl-CoA: fatty alcohol acyltransferase and catalyzes the conversion of fatty acyl-CoA and fatty alcohol into long chain wax esters. The ws shows 7-9 transmembrane domains by hydropathy analysis confirming that it is an integral membrane protein.

Genes (3): FAR, WS1, WS
